Mechanisms of gut microbiome delaying cancer progression
Role of gut microbiome in suppression of cancers. Yao Xu, et al. Gut Microbes. 2025 Apr 20;17(1). PMC12013426, F2

The mechanisms of gut microbiome delaying cancer progression. Clostridium sporogenes-derived IPA suppresses IL-17A in Th17 cells via mTOR/ribosome pathways, while its BCFAs/SCFAs enhance Treg activity and IL-22 production. L. intestinalis effectively suppressed tumor growth in CRC mice through increasing the infiltration of immune cells in the TME, particularly DCs, through NOD1/NF-κB signaling pathway. Lactococcus lactis GEN3013 boosts cytotoxic immune cells (CD4+/CD8+ T, NK) in TME; Propionates derived from several gut bacteria activate the AMPK/mTOR pathway through the vitamin D receptor (VDR), inhibit glycolysis in CRC cells. Butyrate exerts its inhibitory effects on tumor growth by enhancing CD8+ T cell cytotoxicity through GPR109A/HOPX signaling, inducing lung cancer cell cycle arrest (cell cycle proteins/CD90) and apoptosis, modulating thermal apoptosis/metastasis proteins (CD147/VEGF/MMP-9), and reprogramming cancer metabolism via pyruvate accumulation and glycolysis suppression, Butyrate can also curb the tumor cell invasion/migration by modulating proteolysis via suppressing uPA and enhancing TIMP-1/2 activity. Finally, IP6 from yeast/actinomycetes inhibits the expression of liver metastasis-linked Tnfrsf1b by restoring the abundance of L. helveticus/L. lactis

Candidate Homo sapiens genes, from OCR of the figure and alias matching: NOD1, VDR, MTOR, CD4, CCL5, HOPX, MMP9, TIMP2, TNFRSF1B
